# SNARE complex (Bet1, Gef2, Gosr1, Stx5)
Organism: Rattus norvegicus
Source: CORUM 5.0

Subunits:
Bet1
Gabarapl2
Gosr1
Stx5